Reaction: 3alpha,12alpha-dihydroxy-7-oxo-5beta-cholanate (MNXM1092863) + H(+) (MNXM1) + NADPH (MNXM738702) = cholate (MNXM1371683) + NADP(+) (MNXM5)
Mass and charge balanced.
Compounds:
- 3alpha,12alpha-dihydroxy-7-oxo-5beta-cholanate (MNXM1092863; chebi:11893), C24H37O5, charge -1, SMILES C[C@H](CCC(=O)[O-])[C@H]1CC[C@H]2[C@@H]3C(=O)C[C@@H]4C[C@H](O)CC[C@]4(C)[C@H]3C[C@H](O)[C@]12C
- H(+) (MNXM1; mnx:PROTON), H, charge 1, SMILES [H+]
- NADPH (MNXM738702; chebi:57783), C21H26N7O17P3, charge -4, SMILES NC(=O)C1=CN([C@@H]2O[C@H](COP(=O)([O-])OP(=O)([O-])OC[C@H]3O[C@@H](N4C=NC5=C4N=CN=C5N)[C@H](OP(=O)([O-])[O-])[C@@H]3O)[C@@H](O)[C@H]2O)C=CC1
- cholate (MNXM1371683; chebi:29747), C24H39O5, charge -1, SMILES C[C@H](CCC(=O)[O-])[C@H]1CC[C@H]2[C@@H]3[C@H](O)C[C@@H]4C[C@H](O)CC[C@]4(C)[C@H]3C[C@H](O)[C@]12C
- NADP(+) (MNXM5; chebi:58349), C21H25N7O17P3, charge -3, SMILES NC(=O)C1=CC=C[N+]([C@@H]2O[C@H](COP(=O)([O-])OP(=O)([O-])OC[C@H]3O[C@@H](N4C=NC5=C4N=CN=C5N)[C@H](OP(=O)([O-])[O-])[C@@H]3O)[C@@H](O)[C@H]2O)=C1

The same reaction in each source database:
- Rhea: cholate + NADP(+) = 3alpha,12alpha-dihydroxy-7-oxo-5beta-cholanate + NADPH + H(+)
- SABIO-RK: NADP+ + 3alpha,7alpha,12alpha-Trihydroxy-5beta-cholanate = H+ + NADPH + 3alpha,12alpha-Dihydroxy-7-oxo-5beta-cholanate

Names: 7alpha-hydroxysteroid dehydrogenase
EC numbers: 1.1.1.159 (7alpha-hydroxysteroid dehydrogenase)
Source identifiers: Rhea 48508, SABIO-RK 9876
MetaNetX MNXR128819
